conserved hypothetical protein (PA3668)

Organism: Pseudomonas aeruginosa PAO1
Location: Cytoplasmic
Specific function: protein binding, protein binding